mycobactin biosynthetic gene cluster from Mycobacterium tuberculosis H37Rv (MIBiG BGC0001021)

Organism: Mycobacterium tuberculosis H37Rv (NCBI taxon 83332)
Biosynthetic class: NRPS, Type I; PKS
Locus: AL123456.3, positions 2656200-2680020
Annotation: completeness unknown, quality questionable.

Compounds
- mycobactin: C46H76FeN5O10+, 914.4936 Da; SMILES CCCCCCCCCCCCCCCCCCCC(=O)N(CCCC[C@@H](C(=O)O[C@H](C)CC(=O)N[C@H]1CCCCN(C1=[OH+])O)NC(=O)[C@H]2COC(=N2)C3=CC=CC=C3O)O.[Fe]; bioactivity: siderophore; database ids pubchem:5748534, pubchem:136041711

Assembly line
Module Unk01 on mbtF (NRPS type1): adenylation selecting lysine

Genes, in cluster order
- mbtH (Rv2377c, CCP45165.1): Putative conserved protein MbtH. predicted role: biosynthetic, additional
- mbtG (Rv2378c, CCP45166.1): Lysine-N-oxygenase MbtG (L-lysine 6-monooxygenase) (lysine N6-hydroxylase). predicted role: biosynthetic; domains Lys_monoox
- mbtF (Rv2379c, CCP45167.1): Peptide synthetase MbtF (peptide synthase). predicted role: biosynthetic; domain order Condensation_DCL - AMP-binding - PP-binding - Epimerization
- mbtE (Rv2380c, CCP45168.1): Peptide synthetase MbtE (peptide synthase). predicted role: biosynthetic; domain order Condensation_LCL - AMP-binding - PCP - Condensation_LCL - PCP
- mbtD (Rv2381c, CCP45169.1): Polyketide synthetase MbtD (polyketide synthase). predicted role: biosynthetic, additional; domain order PKS_AT - PKS_KR - ACP
- mbtC (Rv2382c, CCP45170.1): Polyketide synthetase MbtC (polyketide synthase). predicted role: biosynthetic, additional; domain order PKS_KS(Modular-KS)
- mbtB (Rv2383c, CCP45171.1): Phenyloxazoline synthase MbtB (phenyloxazoline synthetase). predicted role: biosynthetic; domain order PP-binding - Heterocyclization - AMP-binding - PCP - Thioesterase
- mbtA (Rv2384, CCP45172.1): Bifunctional enzyme MbtA: salicyl-AMP ligase (SAL-AMP ligase) + salicyl-S-ArCP synthetase. predicted role: biosynthetic, additional; domain order AMP-binding
- mbtJ (Rv2385, CCP45173.1): Putative acetyl hydrolase MbtJ. predicted role: biosynthetic, additional
- mbtI (Rv2386c, CCP45174.1): Isochorismate synthase MbtI. predicted role: biosynthetic; domains SalSyn

References: PMID 9831524